Organism: Homo sapiens
Location: Cell membrane; Multi-pass membrane protein; Multi-pass membrane protein; Cell junction; synapse; postsynaptic cell membrane
General function: Involved in ion transport
Specific function: GABA, the major inhibitory neurotransmitter in the vertebrate brain, mediates neuronal inhibition by binding to the GABA/benzodiazepine receptor and opening an integral chloride channel
Domains: Neur_chan_LBD (PF02931), Neur_chan_memb (PF02932)

## Associated metabolites
Chloride ion; gamma-Aminobutyric acid; Lorazepam (PMID 20138190, 11752090, 18384456); Ethchlorvynol (PMID 17139284, 17016423); Temazepam (PMID 18384456, 20138190); Butabarbital (PMID 11264449, 10209232); Butalbital (PMID 11264449, 10209232); Talbutal (PMID 11264449, 10209232); Pentobarbital (PMID 11264449, 10209232); Clobazam (PMID 11752090, 18384456); Meprobamate (PMID 9067327, 19244096); Alpha-hydroxyalprazolam (PMID 18384456); Secobarbital (PMID 11264449, 10209232); Metharbital (PMID 11264449, 10209232); Chlordiazepoxide (PMID 11752090, 18384456); Adinazolam (PMID 6320036, 6148400); Thiopental (PMID 11264449, 10209232); Clorazepate (PMID 11752090, 18384456); Midazolam (PMID 11752090, 18384456); Flurazepam (PMID 11752090, 18384456); Primidone (PMID 11264449, 10209232); Halazepam (PMID 6738302, 2867566); Oxazepam (PMID 11752090, 18384456); Methylphenobarbital (PMID 11264449, 10209232, 21194017); Triazolam (PMID 11752090, 18384456); Clonazepam (PMID 11752090, 18384456); Zopiclone (PMID 19942638, 18973287, 20303942); Flumazenil (PMID 19907641, 19411525, 17306436, 18175099, 18788841, 17368613); Estazolam (PMID 639854, 2889803); Amobarbital (PMID 11264449, 10209232); Aprobarbital (PMID 11264449, 10209232); Butethal (PMID 11264449, 10209232); Heptabarbital (PMID 11264449, 10209232); 3'-Hydroxyhexobarbital (PMID 11264449, 10209232); Flunitrazepam (PMID 17139284, 17016423, 20638393); Bromazepam (PMID 18384456); Clotiazepam (PMID 18855614); Fludiazepam (PMID 2857046); Prazepam (PMID 7773620); Quazepam (PMID 3017690, 2892106); Cinolazepam (PMID 7849137); Nitrazepam (PMID 11752090, 18384456); Ethanol (PMID 17591544, 12921221); Benzodiazepine

## Gene Ontology
Component: cell part; postsynaptic membrane; membrane; membrane part; intrinsic to membrane; integral to membrane
Function: molecular transducer activity; gaba-a receptor activity; gaba receptor activity; extracellular ligand-gated ion channel activity; ligand-gated ion channel activity; ion channel activity; ion transmembrane transporter activity; substrate-specific transmembrane transporter activity; transmembrane transporter activity; transmembrane receptor activity; receptor activity; transporter activity; signal transducer activity
Process: g-protein coupled receptor protein signaling pathway; ion transport; anion transport; inorganic anion transport; cell surface receptor linked signaling pathway; signaling pathway; signaling; transport; establishment of localization; gamma-aminobutyric acid signaling pathway; chloride transport

## References
PMID 15489334, PMID 8391122, PMID 10602120

Protein: Gamma-aminobutyric acid receptor subunit alpha-3 (gene GABRA3, UniProt P34903, HMDBP08200); also called GABA(A) receptor subunit alpha-3